Automatic matches of the figure's words to Homo sapiens gene names (unchecked): EGFR, PTEN, TSC2, TSC1, PDK1

Caption: Mechanism of HER2 signaling. This figure represents the signaling pathway leading to cancer cell survival and proliferation. Breast cancer is one of three cancers with the highest incidence of PIK3CA mutations. PTEN negatively regulates the PI3K cascade, inhibiting cell proliferation. HER2 receptors also interact with PUMA, resulting in its degradation and survival of the cancer cell. Abbreviations: RTK—receptor tyrosine kinase; PI3K—phosphoinositide 3-kinase; p85/p110—subunits of PI3K; PIP3—phosphatidylinositol (3,4,5)-trisphosphate; PIP2—phosphatidylinositol 4,5-bisphosphate; Akt—protein kinase B; mTORC2—mTOR complex 2; PDK1—3-phosphoinositide dependent protein kinase-1; PUMA—p53-upregulated modulator of apoptosis; TSC2—tuberous sclerosis complex 2; TSC1—tuberous sclerosis complex 1; ERBB2—human epidermal growth factor receptor 2; PIK3CA—phosphatidylinositol-4,5-bisphosphate 3-kinase catalytic subunit alpha; PTEN—phosphatase and tensin homolog deleted on chromosome ten
Paper: HER2-Positive Breast Cancer—Current Treatment Management and New Therapeutic Methods for Brain Metastasis. Hanna Miski, et al. Biomedicines. 2025 May;13(5). PMC12109299, F1
Pathway figure: HER2 signaling
